Pathway figure: Schematic representation of destruxin B preparation and mechanistic illustration of destruxin-B-induced apoptosis
Paper: Destruxin B Isolated from Entomopathogenic Fungus Metarhizium anisopliae Induces Apoptosis via a Bcl-2 Family-Dependent Mitochondrial Pathway in Human Nonsmall Cell Lung Cancer Cells. Chun-Chi Wu, et al. Evid Based Complement Alternat Med. 2013;2013:548929. PMC3800607, F6

Caption: Schematic representation of destruxin B preparation and mechanistic illustration of destruxin-B-induced apoptosis. Destruxin B isolated from Metarhizium anisopliae induces apoptosis in human nonsmall cell lung cancer cells by activating a mitochondrial-dependent caspase activation signaling pathway.
